Target: hsa-miR-338
Organism: Homo sapiens
Identifier: MIMAT0000763

Regulation collected from pathway and interaction resources:
SOX10 (Transcription factor SOX-10) induces transcription of hsa-miR-338 [TransmiR; PMID 22064487, 28370559]
NR3C2 (Mineralocorticoid receptor) induces transcription of hsa-miR-338 [TransmiR; PMID 26082033]
SPI1 (Transcription factor PU.1) induces transcription of hsa-miR-338 [TransmiR; PMID 21730352]